DST (dystonin)
Signalling relations curated in SPIKE. Organism: Homo sapiens.

Upstream: CREB1 activates (+) DST by transcription regulation. CREB1 TF target genes [Sherman 2010, PMID 20864035]
Interacts with: GRB2 (Y2H) [PMID 17145710]; PAK2 (Y2H) [PMID 20936779]; RNPS1 (Y2H) [PMID 17145710]; NFYC (Y2H) [PMID 20936779]; PRKD2 (Y2H) [PMID 15231748]; TNIK (Y2H) [PMID 17145710]; IFT54 (Y2H) [PMID 17145710]; CELSR3 (Y2H) [PMID 12421765, 17145710]; SMAD9 (Y2H) [PMID 15231748]; ITGB4 (IP) [PMID 16713569]; MAPK6 (Y2H) [PMID 20936779]; PUF60 (IP) [PMID 17353931]; EXOC1 (Y2H) [PMID 17145710]; AKR1A1 (IP) [PMID 17353931]; AKR1B1 (Y2H) [PMID 17145710]; APC (Y2H) [PMID 20936779]; DISC1 (Y2H) [PMID 17145710]; DTNBP1 (Y2H) [PMID 17145710]